EC 2.7.8.15: UDP-N-acetylglucosamine-dolichyl-phosphate N-acetylglucosaminephosphotransferase (BRENDA) (part 2 of 2)

Yuste-Checa, P.; Vega, A.I.; Martin-Higueras, C.; Medrano, C.; Gamez, A.; Desviat, L.R.; Ugarte, M.; Perez-Cerda, C.; Perez, B. DPAGT1-CDG functional analysis of disease-causing pathogenic mutations and role of endoplasmic reticulum stress (2017), PLoS ONE, 12, e0179456 .
Organisms: Homo sapiens
Protein: DPAGT1 (Q9H3H5)
Natural substrates and products: UDP-N-acetyl-alpha-D-glucosamine + dolichyl phosphate -> UMP + N-acetyl-alpha-D-glucosaminyl-diphosphodolichol
Function: malfunction (pathogenic mutations in DPAGT1 are manifested as two possible phenotypes: congenital disorder of glycosylation DPAGT1-CDG (also known as CDG-Ij), and limb-girdle congenital myasthenic syndrome (CMS) with tubular aggregates, analysis of DPAGT1 transcriptional profiles and GTP levels in patient-derived fibroblast. enzyme mutations affect the splicing process, the stability of GTP, or the ability of this protein to correctly localise in the endoplasmic reticulum membrane); metabolism (UDP-N-acetylglucosamine-dolichylphosphate N-acetylglucosamine phosphotransferase (GPT) is involved in an initial step in the N-glycosylation pathway); physiological function (the endoplasmic reticulum (ER)-resident transmembrane protein catalyses the transfer of N-acetylglucosamine from cytosolic UDP-N-acetylglucosamine to dolichol-phosphate, which is also located in the ER membrane. The result is the formation of dolichol-diphosphate-N-acetylglucosamine, the carrier of the sugars that are finally attached to proteins in glycosylation)
Localisation: endoplasmic reticulum membrane (integral membrane protein)
Variants: F110S (naturally occuring mutation in gene DPAGT1, c.329T>C, patient with hypotonia, muscle weakness, hypoacusia, psychomotor retardation, the mutation affects splicing and enzyme protein); L120M (naturally occuring mutation in gene DPAGT1, c.358C>A, patient with hypotonia phenotype, the mutation affects splicing and enzyme protein); L385R (naturally occuring mutation in gene DPAGT1, c.1154T>G, patients with foetal hypokinesia, facial dysmorphism, hypertrichosis, hypotonia, papilar atrophy, bilateral cochlear impairment, the mutation affects splicing and enzyme protein); analysis of DPAGT1 transcriptional profiles and GTP levels in patient-derived fibroblasts. The enzyme mutations affect the splicing process, the stability of GTP, or the ability of this protein to correctly localise in the endoplasmic reticulum membrane, role of endoplasmic reticulum stress, detailed overview; R301C (naturally occuring mutation in gene DPAGT1, c.901C>T, the mutation affects splicing and enzyme protein); R301H (naturally occuring mutation in gene DPAGT1, c.902G>A, the mutation affects splicing and enzyme protein); V264G (naturally occuring mutation in gene DPAGT1, c.791T>G, the mutation affects splicing and enzyme protein)
Cloning: gene GPAGT1, genotyping, quantitative RT-PCR enzyme expression analysis, transient recombinant expression of enzyme mutations in COS-7 cells
Names used: DPAGT1; GPT; UDP-N-acetylglucosamine-dolichylphosphate N-acetylglucosamine phosphotransferase

Meyer, B.H.; Shams-Eldin, H.; Albers, S.V. AglH, a thermophilic UDP-N-acetylglucosamine-1-phosphate dolichyl phosphate GlcNAc-1-phosphotransferase initiating protein N-glycosylation pathway in Sulfolobus acidocaldarius, is capable of complementing the eukaryal Alg7 (2017), Extremophiles, 21, 121-134 .
Organisms: Sulfolobus acidocaldarius, Sulfolobus acidocaldarius ATCC 33909
Protein: gnpTA (P39465) [Sulfolobus acidocaldarius, Sulfolobus acidocaldarius ATCC 33909]
Function: physiological function (AglH is essential for viability in Sulfolobus acidocaldarius. AglH is able to replace the endogenous GlcNAc-1-phosphotransferase activity of Alg7 in a conditional lethal Saccharomyces cerevisiae strain, in which the first step of the eukaryal protein N-glycosylation process is repressed) [Sulfolobus acidocaldarius]
Localisation: membrane (AglH possesses ten transmembrane helices separated by five internal and four external hydrophilic loops) [Sulfolobus acidocaldarius]
Variants: D100A (mutation of conserved amino acid in the putative cytoplasmic loop II, results in loss of function) [Sulfolobus acidocaldarius]; D39A (mutation in cytoplasmic loop I, no effect on function) [Sulfolobus acidocaldarius]; F220A (mutation of conserved amino acid in the putative cytoplasmic loops IV, results in loss of function) [Sulfolobus acidocaldarius]; F264A (mutation of conserved amino acid in the putative cytoplasmic loops V, results in loss of function) [Sulfolobus acidocaldarius]; K218A (mutation in cytoplasmic loop III, no effect on function) [Sulfolobus acidocaldarius]; K42A (mutation in cytoplasmic loop I, no effect on function) [Sulfolobus acidocaldarius]; N103A (mutation in cytoplasmic loop II, no effect on function) [Sulfolobus acidocaldarius]
Names used: AglH [Sulfolobus acidocaldarius]; GnpTA [Sulfolobus acidocaldarius]; saci0093 [Sulfolobus acidocaldarius]; SACI_RS00435 [Sulfolobus acidocaldarius]

Kanaki, N.; Matsuda, A.; Dejima, K.; Murata, D.; Nomura, K.H.; Ohkura, T.; Gengyo-Ando, K.; Yoshina, S.; Mitani, S.; Nomura, K. UDP-N-acetylglucosamine-dolichyl-phosphate N-acetylglucosaminephosphotransferase is indispensable for oogenesis, oocyte-to-embryo transition, and larval development of the nematode Caenorhabditis elegans (2019), Glycobiology, 29, 163-178 .
Organisms: Caenorhabditis elegans
Protein: algn-7 (Q9U1Z2)
Function: physiological function (gene disruption or deletion result in larval lethality, defects in oogenesis and oocyte-to-embryo transition. Endomitotic oocytes, abnormal fusion of pronuclei, abnormal AB cell rotation, disruption of permeation barriers of eggs, and abnormal expression of chitin and chitin synthase in oocytes and eggs are the typical phenotypes observed)
Names used: AlgN-7

Yoo, J.; Mashalidis, E.H.; Kuk, A.C.Y.; Yamamoto, K.; Kaeser, B.; Ichikawa, S.; Lee, S.Y. GlcNAc-1-P-transferase-tunicamycin complex structure reveals basis for inhibition of N-glycosylation (2018), Nat. Struct. Mol. Biol., 25, 217-224 .
Organisms: Homo sapiens
Protein: DPAGT1 (Q9H3H5)
Localisation: endoplasmic reticulum; membrane
Crystal structure: structures of human GPT in complex with tunicamycin for both the canonical Pro129 variant and a His129 variant, to 3.10 A and 2.95 A resolution, respectively. GPT crystallizes as a homodimer with one tunicamycin molecule bound to the active site of each protomer near the cytosolic side of the ER membrane. Comparison of the GPT-tunicamycin complex to the MraY-tunicamycin complex. GPT and MraY (EC 2.7.8.13) have drastically different dimer organization and differ in the the role of Mg2+ in tunicamycin inhibition, in active site shape and solvent accessibility and in the lipid substrate specificity
Names used: DPAGT1; GPT